Pathway: ubiquinone biosynthesis
Organism: Campylobacter jejuni (strain RM1221)

Class: Cofactor biosynthesis

Member: Ubiquinone/menaquinone biosynthesis C-methyltransferase UbiE, gene ubiE (CJE0369), UniProt Q5HWE7, EC 2.1.1.163, 2.1.1.201
  a 2-demethylmenaquinol + S-adenosyl-L-methionine = a menaquinol + S-adenosyl-L-homocysteine + H(+) [RHEA:42640]
  a 2-methoxy-6-(all-trans-polyprenyl)benzene-1,4-diol + S-adenosyl-L-methionine = a 5-methoxy-2-methyl-3-(all-trans-polyprenyl)benzene-1,4-diol + S-adenosyl-L-homocysteine + H(+) [RHEA:28286]
  Function: Methyltransferase required for the conversion of demethylmenaquinol (DMKH2) to menaquinol (MKH2) and the conversion of 2-polyprenyl-6-methoxy-1,4-benzoquinol (DDMQH2) to 2-polyprenyl-3-methyl-6-methoxy-1,4-benzoquinol (DMQH2).
  Evidence for the pathway: by sequence model
